Organism: Neisseria meningitidis serogroup A / serotype 4A (strain DSM 15465 / Z2491)

Sub-pathway: pyridoxal 5'-phosphate from pyridoxamine 5'-phosphate
Step 1 of 1: Pyridoxine/pyridoxamine 5'-phosphate oxidase, gene pdxH (NMA1572), UniProt Q9JTZ1, EC 1.4.3.5
  pyridoxamine 5'-phosphate + O2 + H2O = pyridoxal 5'-phosphate + H2O2 + NH4(+) [RHEA:15817]
  pyridoxine 5'-phosphate + O2 = pyridoxal 5'-phosphate + H2O2 [RHEA:15149]
  Cofactors: FMN
  Function: Catalyzes the oxidation of either pyridoxine 5'-phosphate (PNP) or pyridoxamine 5'-phosphate (PMP) into pyridoxal 5'-phosphate (PLP).
  Evidence for the pathway: by sequence model

Sub-pathway: pyridoxal 5'-phosphate from pyridoxine 5'-phosphate
Step 1 of 1: Pyridoxine/pyridoxamine 5'-phosphate oxidase, gene pdxH (NMA1572), UniProt Q9JTZ1, EC 1.4.3.5
  pyridoxamine 5'-phosphate + O2 + H2O = pyridoxal 5'-phosphate + H2O2 + NH4(+) [RHEA:15817]
  pyridoxine 5'-phosphate + O2 = pyridoxal 5'-phosphate + H2O2 [RHEA:15149]
  Cofactors: FMN
  Function: Catalyzes the oxidation of either pyridoxine 5'-phosphate (PNP) or pyridoxamine 5'-phosphate (PMP) into pyridoxal 5'-phosphate (PLP).
  Evidence for the pathway: by sequence model

Pathway: pyridoxal 5'-phosphate salvage (cofactor metabolism) in Neisseria meningitidis serogroup A / serotype 4A (strain DSM 15465 / Z2491).
